# probable RNA methyltransferase (ygcA, PA0933)

Organism: Pseudomonas aeruginosa PAO1
Location: Cytoplasmic
General function: RNA processing
Specific function: RNA binding, RNA methyltransferase activity

## Reactions
23S-rRNA-uracil-747 + S-Adenosylmethionine => 23S-rRNA-5-methyluracil747 + S-Adenosylhomocysteine + Hydrogen ion

## Gene Ontology
Function: RNA binding; RNA methyltransferase activity
Process: RNA processing